A mathematical model (Homo sapiens)

Compartments: SPIKE_cell

Species
- Active_MAP1LC3B: GeneID 81631
- Active_UNC5B: GeneID 219699
- Active_EPO: GeneID 2056
- Active_E2F1: GeneID 1869
- Active_STX1A: GeneID 6804
- Active_KLF6: GeneID 1316
- Active_TSC2: GeneID 7249
- Active_MIB1: GeneID 57534
- Active_CDKN2A: GeneID 1029
- Active_BECN1: GeneID 8678
- Active_CDKN1A: GeneID 1026
- Active_NEO1: GeneID 4756
- Active_MTOR: GeneID 2475
- Active_CTNNB1: GeneID 1499
- Active_TPM1: GeneID 7168
- Active_HSP90AA1: GeneID 3320
- Active_AR: GeneID 367
- Active_PPP1R12A: GeneID 4659
- Active_PPP1R14A: GeneID 94274
- Active_PRKD1: GeneID 5587
- Active_MAP1B: GeneID 4131
- Active_ROCK1: GeneID 6093
- Active_MCM3: GeneID 4172
- Active_SRC: GeneID 6714
- Active_BCL2: GeneID 596
- Active_BCL2L1: GeneID 598
- Active_RPL13A: GeneID 23521
- Active_PTPRF: GeneID 5792
- Active_NR3C1: GeneID 2908
- Active_MDM2: GeneID 4193
- Active_TP53: GeneID 7157
- Active_ITGB1: GeneID 3688
- Active_RPS6KB1: GeneID 6198
- Active_SMAD3: GeneID 4088
- Active_TLN1: GeneID 7094
- Active_SMAD4: GeneID 4089
- Active_CAMKK2: GeneID 10645
- Active_DAPK3: GeneID 1613
- Active_DAPK2: GeneID 23604
- Active_DAPK1: GeneID 1612
- Active_RPS6: GeneID 6194
- Active_SMAD2: GeneID 4087
- Active_MAPK1: GeneID 5594
- Active_MAPK3: GeneID 5595
- Active_MAPK4: GeneID 5596
- Active_MAPK6: GeneID 5597
- Active_MAPK7: GeneID 5598
- Active_MYL5: GeneID 4636
- Active_MYLPF: GeneID 29895
- Active_MYL2: GeneID 4633
- Active_MYL9: GeneID 10398
- Active_MYL12A: GeneID 10627
- Active_MYL10: GeneID 93408
- Active_MYL12B: GeneID 103910
- Active_MYL7: GeneID 58498
- Active_RPS6KA1: GeneID 6195
- Active_RPS6KA3: GeneID 6197
- cell adhesion: symbol Cell_adhesion; fixed
- Cell death by anoikis: symbol Anoikis; fixed
- necrotic cell death: symbol programmed_necrosis; fixed
- macroautophagy: symbol Autophagy; fixed
- stress fiber formation: symbol stress_fibers; fixed
- Translation of Inflammatory Genes: symbol Inflammatory_Genes; fixed
- cell motility: symbol Cell_motility; fixed
- Apoptosis: fixed
- Muscle Contraction: symbol Muscle_Contraction; fixed
- membrane blebbing: symbol membrane_blebbing; fixed
- Active_myosin II: symbol Active_myosin_II; GeneID WSC:F-000019
- Active_LC3 (Atg8/MAP1LC3B) -PE conjugation: symbol Active_LC3_PE; GeneID 81631
- Active_Myosin (muscle): symbol Active_Myosin__muscle_; GeneID WSC:F-000018
- Active_myosin phosphatase: symbol Active_myosin_phosphatase; GeneID 4659
- Active_mTOR complex1: symbol Active_mTORC1; GeneID 2475
- Active_interferon (IFN)-gamma-activated inhibitor of translation: symbol Active_GAIT_complex; GeneID 23521
- Active_Calcium-Calmodulin complex: symbol Active_Ca_CaM
- Active_Protein phosphatase 2A: symbol Active_PP2A
- Active_filamentous actin: symbol Active_f_actin
- Active_Tuberous sclerosis complex1-2 complex: symbol Active_TSC1_TSC2; GeneID 7249
- Active_Class III PI3K: symbol Active_Class_III_PI3K; GeneID 8678
- Active_alpha- /beta1 integrin: symbol Active_Integrin_alpha_beta1
- ERK - MAPKs: symbol ERK; GeneID 5594; GeneID 5595; GeneID 5596; GeneID 5597; GeneID 5598
- Myosin light chain, regulatory, muscle: symbol RLC__muscle_; GeneID 4636; GeneID 29895; GeneID 4633; GeneID 10398
- extracellular matrix: symbol ECM
- mysoin light chains, regulatory non muscle: symbol RLC__nonmuscle_; GeneID 10627; GeneID 4636; GeneID 93408; GeneID 103910; GeneID 58498
- RSK1_2: GeneID 6195; GeneID 6197
- NonActive_RPL13A: GeneID 23521
- NonActive_MCM3: GeneID 4172
- NonActive_PRKD1: GeneID 5587
- NonActive_DAPK1: GeneID 1612
- NonActive_STX1A: GeneID 6804
- NonActive_RPS6: GeneID 6194
- NonActive_NR3C1: GeneID 2908
- NonActive_MDM2: GeneID 4193
- NonActive_TP53: GeneID 7157
- NonActive_BECN1: GeneID 8678
- NonActive_PPP1R14A: GeneID 94274
- NonActive_PPP1R12A: GeneID 4659
- NonActive_AR: GeneID 367
- NonActive_DAPK3: GeneID 1613
- NonActive_myosin phosphatase: symbol NonActive_myosin_phosphatase; GeneID 4659
- NonActive_TPM1: GeneID 7168
- NonActive_DAPK2: GeneID 23604
- NonActive_CDKN1A: GeneID 1026
- NonActive_CAMKK2: GeneID 10645
- NonActive_MTOR: GeneID 2475
- NonActive_RPS6KB1: GeneID 6198
- NonActive_TSC2: GeneID 7249
- NonActive_ITGB1: GeneID 3688
- NonActive_alpha- /beta1 integrin: symbol NonActive_Integrin_alpha_beta1
- NonActive_myosin II: symbol NonActive_myosin_II; GeneID WSC:F-000019
- NonActive_CDKN2A: GeneID 1029
- NonActive_MYL12A: GeneID 10627
- NonActive_MYL5: GeneID 4636
- NonActive_MYL10: GeneID 93408
- NonActive_MYL12B: GeneID 103910
- NonActive_MYL7: GeneID 58498
- NonActive_MAPK1: GeneID 5594
- NonActive_MAPK3: GeneID 5595
- NonActive_MAPK4: GeneID 5596
- NonActive_MAPK6: GeneID 5597
- NonActive_MAPK7: GeneID 5598
- NonActive_MYLPF: GeneID 29895
- NonActive_MYL2: GeneID 4633
- NonActive_MYL9: GeneID 10398
- mRNA_DAPK1: GeneID 1612
- mRNA_DAPK3: GeneID 1613
- mRNA_DAPK2: GeneID 23604

Reactions
1. myosin II_containment: (nothing) => Active_myosin II
2. LC3 (Atg8/MAP1LC3B) -PE conjugation_containment: Active_MAP1LC3B <=> Active_LC3 (Atg8/MAP1LC3B) -PE conjugation
3. Myosin (muscle)_containment: (nothing) => Active_Myosin (muscle)
4. myosin phosphatase_containment: Active_PPP1R12A <=> Active_myosin phosphatase
5. mTOR complex1_containment: Active_MTOR <=> Active_mTOR complex1
6. interferon (IFN)-gamma-activated inhibitor of translation_containment: Active_RPL13A <=> Active_interferon (IFN)-gamma-activated inhibitor of translation
7. Calcium-Calmodulin complex_containment: (nothing) => Active_Calcium-Calmodulin complex
8. Protein phosphatase 2A_containment: (nothing) => Active_Protein phosphatase 2A
9. filamentous actin_containment: (nothing) => Active_filamentous actin
10. Tuberous sclerosis complex1-2 complex_containment: Active_TSC2 <=> Active_Tuberous sclerosis complex1-2 complex
11. Class III PI3K_containment: Active_BECN1 <=> Active_Class III PI3K
12. alpha- /beta1 integrin_containment: (nothing) => Active_alpha- /beta1 integrin
13. Regulation_of_DAPK3_on_RPL13A_using_Phosphorylation (phosphorylation): NonActive_RPL13A => Active_RPL13A
   inhibitor: Active_DAPK3
14. Regulation_of_DAPK1_on_MCM3_using_Phosphorylation (phosphorylation): NonActive_MCM3 => Active_MCM3
   modifier: Active_DAPK1
15. Regulation_of_DAPK1_on_PRKD1_using_Phosphorylation (phosphorylation): NonActive_PRKD1 => Active_PRKD1
   catalyst: Active_DAPK1
16. Regulation_of_MIB1_on_DAPK1_using_Ubiquitination (ubiquitination): NonActive_DAPK1 => Active_DAPK1
   inhibitor: Active_MIB1
17. Regulation_of_DAPK1_on_STX1A_using_Phosphorylation (phosphorylation): NonActive_STX1A => Active_STX1A
   modifier: Active_DAPK1
18. Regulation_of_DAPK1_on_RPS6_using_Phosphorylation (phosphorylation): NonActive_RPS6 => Active_RPS6
   inhibitor: Active_DAPK1
19. Regulation_of_DAPK3_on_NR3C1_using_Dephosphorylation (dephosphorylation): NonActive_NR3C1 => Active_NR3C1
   catalyst: Active_DAPK3
20. Regulation_of_CDKN2A_on_MDM2_using_Physical Interaction (conformational transition): NonActive_MDM2 => Active_MDM2
   inhibitor: Active_CDKN2A
21. Regulation_of_MDM2_on_TP53_using_Physical Interaction (conformational transition): NonActive_TP53 => Active_TP53
   inhibitor: Active_MDM2
22. Regulation_of_DAPK3_on_Autophagy_using_Indirect: macroautophagy => macroautophagy
   catalyst: Active_DAPK3
23. Regulation_of_myosin II_on_membrane blebbing_using_Dephosphorylation (dephosphorylation): membrane blebbing => membrane blebbing
   catalyst: Active_myosin II
24. Regulation_of_DAPK1_on_BECN1_using_Phosphorylation (phosphorylation): NonActive_BECN1 => Active_BECN1
   catalyst: Active_DAPK1
25. Regulation_of_DAPK3_on_PPP1R14A_using_Dephosphorylation (dephosphorylation): NonActive_PPP1R14A => Active_PPP1R14A
   catalyst: Active_DAPK3
26. Regulation_of_DAPK3_on_PPP1R12A_using_Phosphorylation (phosphorylation): NonActive_PPP1R12A => Active_PPP1R12A
   inhibitor: Active_DAPK3
27. Regulation_of_DAPK3_on_AR_using_Physical Interaction (conformational transition): NonActive_AR => Active_AR
   catalyst: Active_DAPK3
28. Regulation_of_DAPK3_on_DAPK3_using_Phosphorylation (phosphorylation): NonActive_DAPK3 => Active_DAPK3
   catalyst: Active_DAPK3
29. Regulation_of_ROCK1_on_DAPK3_using_Phosphorylation (phosphorylation): NonActive_DAPK3 => Active_DAPK3
   catalyst: Active_ROCK1
30. Regulation_of_PPP1R14A_on_myosin phosphatase_using_Physical Interaction (conformational transition): NonActive_myosin phosphatase => Active_myosin phosphatase
   inhibitor: Active_PPP1R14A
31. Regulation_of_TPM1_on_stress fibers_using_Indirect: stress fiber formation => stress fiber formation
   catalyst: Active_TPM1
32. Regulation_of_DAPK1_on_TPM1_using_Phosphorylation (phosphorylation): NonActive_TPM1 => Active_TPM1
   catalyst: Active_DAPK1
33. Regulation_of_MAP1B_on_DAPK1_using_Physical Interaction (conformational transition): NonActive_DAPK1 => Active_DAPK1
   catalyst: Active_MAP1B
34. Regulation_of_EPO_on_DAPK2_using_Indirect: NonActive_DAPK2 => Active_DAPK2
   catalyst: Active_EPO
35. Regulation_of_DAPK3_on_CDKN1A_using_Phosphorylation (phosphorylation): NonActive_CDKN1A => Active_CDKN1A
   catalyst: Active_DAPK3
36. Regulation_of_myosin II_on_stress fibers_using_Indirect: stress fiber formation => stress fiber formation
   catalyst: Active_myosin II
37. Regulation_of_DAPK1_on_CAMKK2_using_Phosphorylation (phosphorylation): NonActive_CAMKK2 => Active_CAMKK2
   inhibitor: Active_DAPK1
38. Regulation_of_DAPK2_on_Autophagy_using_Indirect: macroautophagy => macroautophagy
   catalyst: Active_DAPK2
39. Regulation_of_DAPK2_on_membrane blebbing_using_Indirect: membrane blebbing => membrane blebbing
   catalyst: Active_DAPK2
40. Regulation_of_Ca/CaM_on_DAPK1_using_Physical Interaction (conformational transition): NonActive_DAPK1 => Active_DAPK1
   catalyst: Active_Calcium-Calmodulin complex
41. Regulation_of_DAPK2_on_DAPK2_using_Phosphorylation (phosphorylation): NonActive_DAPK2 => Active_DAPK2
   inhibitor: Active_DAPK2
42. Regulation_of_Ca/CaM_on_DAPK2_using_Physical Interaction (conformational transition): NonActive_DAPK2 => Active_DAPK2
   catalyst: Active_Calcium-Calmodulin complex
43. Regulation_of_SRC_on_DAPK1_using_Phosphorylation (phosphorylation): NonActive_DAPK1 => Active_DAPK1
   inhibitor: Active_SRC
44. Regulation_of_PTPRF_on_DAPK1_using_Dephosphorylation (dephosphorylation): NonActive_DAPK1 => Active_DAPK1
   catalyst: Active_PTPRF
45. Regulation_of_PP2A_on_DAPK1_using_Dephosphorylation (dephosphorylation): NonActive_DAPK1 => Active_DAPK1
   catalyst: Active_Protein phosphatase 2A
46. Regulation_of_DAPK1_on_DAPK3_using_Phosphorylation (phosphorylation): NonActive_DAPK3 => Active_DAPK3
   catalyst: Active_DAPK1
47. Regulation_of_Anoikis_on_Apoptosis_using_Indirect: Apoptosis => Apoptosis
   catalyst: Cell death by anoikis
48. Regulation_of_TSC1-TSC2_on_MTOR_using_Other: NonActive_MTOR => Active_MTOR
   inhibitor: Active_Tuberous sclerosis complex1-2 complex
49. Regulation_of_Integrin, alpha/beta1_on_Cell motility_using_Indirect: cell motility => cell motility
   catalyst: Active_alpha- /beta1 integrin
50. Regulation_of_TP53_on_Apoptosis_using_Indirect: Apoptosis => Apoptosis
   catalyst: Active_TP53
51. Regulation_of_Integrin, alpha/beta1_on_Cell adhesion_using_Indirect: cell adhesion => cell adhesion
   catalyst: Active_alpha- /beta1 integrin
52. Regulation_of_MTOR_on_RPS6KB1_using_Phosphorylation (phosphorylation): NonActive_RPS6KB1 => Active_RPS6KB1
   catalyst: Active_MTOR
53. Regulation_of_Cell adhesion_on_Anoikis_using_Indirect: Cell death by anoikis => Cell death by anoikis
   inhibitor: cell adhesion
54. Regulation_of_LC3-PE_on_Autophagy_using_Other: macroautophagy => macroautophagy
   catalyst: Active_LC3 (Atg8/MAP1LC3B) -PE conjugation
55. Regulation_of_DAPK1_on_TSC2_using_Phosphorylation (phosphorylation): NonActive_TSC2 => Active_TSC2
   inhibitor: Active_DAPK1
56. Regulation_of_Integrin, alpha/beta1_on_Anoikis_using_Indirect: Cell death by anoikis => Cell death by anoikis
   inhibitor: Active_alpha- /beta1 integrin
57. Regulation_of_BCL2_on_BECN1_using_Physical Interaction (conformational transition): NonActive_BECN1 => Active_BECN1
   inhibitor: Active_BCL2
58. Regulation_of_TLN1_on_ITGB1_using_Physical Interaction (conformational transition): NonActive_ITGB1 => Active_ITGB1
   catalyst: Active_TLN1
59. Regulation_of_DAPK1_on_Integrin, alpha/beta1_using_Indirect: NonActive_alpha- /beta1 integrin => Active_alpha- /beta1 integrin
   inhibitor: Active_DAPK1
60. Regulation_of_Myosin (muscle)_on_Muscle Contraction_using_Indirect: Muscle Contraction => Muscle Contraction
   catalyst: Active_Myosin (muscle)
61. Regulation_of_HSP90AA1_on_DAPK1_using_Physical Interaction (conformational transition): NonActive_DAPK1 => Active_DAPK1
   catalyst: Active_HSP90AA1
62. Regulation_of_BCL2L1_on_BECN1_using_Physical Interaction (conformational transition): NonActive_BECN1 => Active_BECN1
   inhibitor: Active_BCL2L1
63. Regulation_of_DAPK1_on_DAPK1_using_Phosphorylation (phosphorylation): NonActive_DAPK1 => Active_DAPK1
   inhibitor: Active_DAPK1
64. Regulation_of_NEO1_on_DAPK1_using_Physical Interaction (conformational transition): NonActive_DAPK1 => Active_DAPK1
   catalyst: Active_NEO1
65. Regulation_of_UNC5B_on_DAPK1_using_Physical Interaction (conformational transition): NonActive_DAPK1 => Active_DAPK1
   catalyst: Active_UNC5B
66. Regulation_of_f-actin_on_myosin II_using_Other: NonActive_myosin II => Active_myosin II
   catalyst: Active_filamentous actin
67. Regulation_of_Class III PI3K_on_Autophagy_using_Indirect: macroautophagy => macroautophagy
   catalyst: Active_Class III PI3K
68. Regulation_of_mTORC1_on_Autophagy_using_Indirect: macroautophagy => macroautophagy
   inhibitor: Active_mTOR complex1
69. Regulation_of_PRKD1_on_programmed necrosis_using_Indirect: necrotic cell death => necrotic cell death
   catalyst: Active_PRKD1
70. Regulation_of_DAPK1_on_CDKN2A_using_Indirect: NonActive_CDKN2A => Active_CDKN2A
   catalyst: Active_DAPK1
71. Regulation_of_MYL12A_on_myosin II_using_Other: NonActive_myosin II => Active_myosin II
   catalyst: Active_MYL12A
72. Regulation_of_MYL5_on_myosin II_using_Other: NonActive_myosin II => Active_myosin II
   catalyst: Active_MYL5
73. Regulation_of_MYL10_on_myosin II_using_Other: NonActive_myosin II => Active_myosin II
   catalyst: Active_MYL10
74. Regulation_of_MYL12B_on_myosin II_using_Other: NonActive_myosin II => Active_myosin II
   catalyst: Active_MYL12B
75. Regulation_of_MYL7_on_myosin II_using_Other: NonActive_myosin II => Active_myosin II
   catalyst: Active_MYL7
76. Regulation_of_myosin phosphatase_on_MYL12A_using_Dephosphorylation (dephosphorylation): NonActive_MYL12A => Active_MYL12A
   inhibitor: Active_myosin phosphatase
77. Regulation_of_myosin phosphatase_on_MYL5_using_Dephosphorylation (dephosphorylation): NonActive_MYL5 => Active_MYL5
   inhibitor: Active_myosin phosphatase
78. Regulation_of_myosin phosphatase_on_MYL10_using_Dephosphorylation (dephosphorylation): NonActive_MYL10 => Active_MYL10
   inhibitor: Active_myosin phosphatase
79. Regulation_of_myosin phosphatase_on_MYL12B_using_Dephosphorylation (dephosphorylation): NonActive_MYL12B => Active_MYL12B
   inhibitor: Active_myosin phosphatase
80. Regulation_of_myosin phosphatase_on_MYL7_using_Dephosphorylation (dephosphorylation): NonActive_MYL7 => Active_MYL7
   inhibitor: Active_myosin phosphatase
81. Regulation_of_DAPK3_on_MYL12A_using_Phosphorylation (phosphorylation): NonActive_MYL12A => Active_MYL12A
   catalyst: Active_DAPK3
82. Regulation_of_DAPK3_on_MYL5_using_Phosphorylation (phosphorylation): NonActive_MYL5 => Active_MYL5
   catalyst: Active_DAPK3
83. Regulation_of_DAPK3_on_MYL10_using_Phosphorylation (phosphorylation): NonActive_MYL10 => Active_MYL10
   catalyst: Active_DAPK3
84. Regulation_of_DAPK3_on_MYL12B_using_Phosphorylation (phosphorylation): NonActive_MYL12B => Active_MYL12B
   catalyst: Active_DAPK3
85. Regulation_of_DAPK3_on_MYL7_using_Phosphorylation (phosphorylation): NonActive_MYL7 => Active_MYL7
   catalyst: Active_DAPK3
86. Regulation_of_DAPK1_on_MYL12A_using_Phosphorylation (phosphorylation): NonActive_MYL12A => Active_MYL12A
   catalyst: Active_DAPK1
87. Regulation_of_DAPK1_on_MYL5_using_Phosphorylation (phosphorylation): NonActive_MYL5 => Active_MYL5
   catalyst: Active_DAPK1
88. Regulation_of_DAPK1_on_MYL10_using_Phosphorylation (phosphorylation): NonActive_MYL10 => Active_MYL10
   catalyst: Active_DAPK1
89. Regulation_of_DAPK1_on_MYL12B_using_Phosphorylation (phosphorylation): NonActive_MYL12B => Active_MYL12B
   catalyst: Active_DAPK1
90. Regulation_of_DAPK1_on_MYL7_using_Phosphorylation (phosphorylation): NonActive_MYL7 => Active_MYL7
   catalyst: Active_DAPK1
91. Regulation_of_ROCK1_on_MYL12A_using_Phosphorylation (phosphorylation): NonActive_MYL12A => Active_MYL12A
   catalyst: Active_ROCK1
92. Regulation_of_ROCK1_on_MYL5_using_Phosphorylation (phosphorylation): NonActive_MYL5 => Active_MYL5
   catalyst: Active_ROCK1
93. Regulation_of_ROCK1_on_MYL10_using_Phosphorylation (phosphorylation): NonActive_MYL10 => Active_MYL10
   catalyst: Active_ROCK1
94. Regulation_of_ROCK1_on_MYL12B_using_Phosphorylation (phosphorylation): NonActive_MYL12B => Active_MYL12B
   catalyst: Active_ROCK1
95. Regulation_of_ROCK1_on_MYL7_using_Phosphorylation (phosphorylation): NonActive_MYL7 => Active_MYL7
   catalyst: Active_ROCK1
96. Regulation_of_MAPK1_on_DAPK1_using_Phosphorylation (phosphorylation): NonActive_DAPK1 => Active_DAPK1
   catalyst: Active_MAPK1
97. Regulation_of_MAPK3_on_DAPK1_using_Phosphorylation (phosphorylation): NonActive_DAPK1 => Active_DAPK1
   catalyst: Active_MAPK3
98. Regulation_of_MAPK4_on_DAPK1_using_Phosphorylation (phosphorylation): NonActive_DAPK1 => Active_DAPK1
   catalyst: Active_MAPK4
99. Regulation_of_MAPK6_on_DAPK1_using_Phosphorylation (phosphorylation): NonActive_DAPK1 => Active_DAPK1
   catalyst: Active_MAPK6
100. Regulation_of_MAPK7_on_DAPK1_using_Phosphorylation (phosphorylation): NonActive_DAPK1 => Active_DAPK1
   catalyst: Active_MAPK7
101. Regulation_of_DAPK1_on_MAPK1_using_Physical Interaction (conformational transition): NonActive_MAPK1 => Active_MAPK1
   inhibitor: Active_DAPK1
102. Regulation_of_DAPK1_on_MAPK3_using_Physical Interaction (conformational transition): NonActive_MAPK3 => Active_MAPK3
   inhibitor: Active_DAPK1
103. Regulation_of_DAPK1_on_MAPK4_using_Physical Interaction (conformational transition): NonActive_MAPK4 => Active_MAPK4
   inhibitor: Active_DAPK1
104. Regulation_of_DAPK1_on_MAPK6_using_Physical Interaction (conformational transition): NonActive_MAPK6 => Active_MAPK6
   inhibitor: Active_DAPK1
105. Regulation_of_DAPK1_on_MAPK7_using_Physical Interaction (conformational transition): NonActive_MAPK7 => Active_MAPK7
   inhibitor: Active_DAPK1
106. Regulation_of_RPS6KA1_on_DAPK1_using_Phosphorylation (phosphorylation): NonActive_DAPK1 => Active_DAPK1
   inhibitor: Active_RPS6KA1
107. Regulation_of_RPS6KA3_on_DAPK1_using_Phosphorylation (phosphorylation): NonActive_DAPK1 => Active_DAPK1
   inhibitor: Active_RPS6KA3
108. Regulation_of_DAPK3_on_MYLPF_using_Phosphorylation (phosphorylation): NonActive_MYLPF => Active_MYLPF
   catalyst: Active_DAPK3
109. Regulation_of_DAPK3_on_MYL2_using_Phosphorylation (phosphorylation): NonActive_MYL2 => Active_MYL2
   catalyst: Active_DAPK3
110. Regulation_of_DAPK3_on_MYL9_using_Phosphorylation (phosphorylation): NonActive_MYL9 => Active_MYL9
   catalyst: Active_DAPK3
111. Regulation_of_TP53_on_DAPK1_using_Transcription Regulation (transcription): mRNA_DAPK1 => NonActive_DAPK1
   catalyst: Active_TP53
112. Regulation_of_SMAD2_on_DAPK1_using_Transcription Regulation (transcription): mRNA_DAPK1 => NonActive_DAPK1
   catalyst: Active_SMAD2
113. Regulation_of_GAIT complex_on_DAPK3_using_Translational Regulation (translation): mRNA_DAPK3 => NonActive_DAPK3
   inhibitor: Active_interferon (IFN)-gamma-activated inhibitor of translation
114. Regulation_of_CTNNB1_on_DAPK2_using_Transcription Regulation (transcription): mRNA_DAPK2 => NonActive_DAPK2
   inhibitor: Active_CTNNB1
115. Regulation_of_E2F1_on_DAPK2_using_Transcription Regulation (transcription): mRNA_DAPK2 => NonActive_DAPK2
   catalyst: Active_E2F1
116. Regulation_of_GAIT complex_on_Inflammatory Genes_using_Transcription Regulation (transcription): Translation of Inflammatory Genes => Translation of Inflammatory Genes
   inhibitor: Active_interferon (IFN)-gamma-activated inhibitor of translation
117. Regulation_of_GAIT complex_on_DAPK1_using_Translational Regulation (translation): mRNA_DAPK1 => NonActive_DAPK1
   inhibitor: Active_interferon (IFN)-gamma-activated inhibitor of translation
118. Regulation_of_KLF6_on_DAPK2_using_Transcription Regulation (transcription): mRNA_DAPK2 => NonActive_DAPK2
   catalyst: Active_KLF6
119. Regulation_of_SMAD4_on_DAPK1_using_Translational Regulation (translation): mRNA_DAPK1 => NonActive_DAPK1
   catalyst: Active_SMAD4
120. Regulation_of_SMAD3_on_DAPK1_using_Transcription Regulation (transcription): mRNA_DAPK1 => NonActive_DAPK1
   catalyst: Active_SMAD3

This is DAPk family (SPIKE map).

Organism: Homo sapiens

Death Associated Protein Kinase (DAPk, DAPK1) is a Ca2+/calmodulin regulated Ser/Thr kinase that functions in several cell death programs. It has numerous cellular substrates that mediate its various cellular functions, which include apoptosis, autophagy, programmed necrosis, as well as other substrates whose functional significance have not yet been identified. DAPk localizes to the cytoskeleton, and can phosphorylate and/or regulate several cytoskeletal proteins, thereby influencing membrane blebbing, cellular adhesion and motility, events which can accompany cell death or occur independently. DAPk in turn is regulated post-transcriptionally by phosphorylation and dephosphorylation events, including a critical inhibitory autophosphorylation on Ser308, and under certain circumstances, at the level of transcription and protein stability. Significantly, DAPk is a tumor suppressor gene whose expression is lost in numerous human malignancies, mostly through promoter hypermethylation, and has been used as a diagnostic and prognostic tool to evaluate disease severity, progression, metastatic rate and recurrence. DAPk is the founding member of a family of highly related kinases, which include DRP-1 (DAPK2) and ZIPk (DAPK3), which share several of DAPk’s functions and substrates. The human ZIPk sequence has significantly diverged from its mouse orthologue, Dlk, which is reflected in different subcellular localizations and functions; only those shown for the human protein are represented by this map.